Beta-zeacarotene biosynthesis in Narcissus pseudonarcissus (Daffodil)

Class: Carotenoid biosynthesis

Member: Lycopene beta cyclase, chloroplastic/chromoplastic, gene LCY1, UniProt Q40424, EC 5.5.1.19
  a carotenoid psi-end derivative = a carotenoid beta-end derivative [RHEA:55620]
  Location: Plastid, chloroplast. Plastid, chromoplast. Plastid, chromoplast membrane. Plastid, chloroplast membrane
